# BBsome complex
Type: complex
Organism: Homo sapiens
Identifier: SIGNOR-C288
Members: BBIP1, BBS9, BBS7, BBS5, BBS1, TTC8, BBS4, BBS2

Curated causal relations that act on it:
1. BBIP1 (BBSome-interacting protein 1) is a component of BBsome complex (complex).
  Evidence (PMID 19081074; Homo sapiens, retinal pigment epithelium cell): We recently showed that seven highly conserved BBS proteins form a stable complex, the BBSome, that functions in membrane trafficking to and inside the primary cilium. As a first step in characterizing this protein, we investigated the biochemical properties of its binding to the core BBSome (previously defined as the BBS1, -2, -4, -5, -7, -8, and -9 complex). We subjected the native LAP-BBS4 eluate to velocity sedimentation analysis (Figure 1C). BBIP10 clearly cosedimented with BBS4 at 14S, suggesting that BBIP10 strongly associates with the core BBSome
2. BBS1 (BBSome complex member BBS1) is a component of BBsome complex (complex).
  Evidence (PMID 19081074; Homo sapiens, retinal pigment epithelium cell): We recently showed that seven highly conserved BBS proteins form a stable complex, the BBSome, that functions in membrane trafficking to and inside the primary cilium. As a first step in characterizing this protein, we investigated the biochemical properties of its binding to the core BBSome (previously defined as the BBS1, -2, -4, -5, -7, -8, and -9 complex). We subjected the native LAP-BBS4 eluate to velocity sedimentation analysis (Figure 1C). BBIP10 clearly cosedimented with BBS4 at 14S, suggesting that BBIP10 strongly associates with the core BBSome
3. BBS2 (BBSome complex member BBS2) is a component of BBsome complex (complex).
  Evidence (PMID 19081074; Homo sapiens, retinal pigment epithelium cell): We recently showed that seven highly conserved BBS proteins form a stable complex, the BBSome, that functions in membrane trafficking to and inside the primary cilium. As a first step in characterizing this protein, we investigated the biochemical properties of its binding to the core BBSome (previously defined as the BBS1, -2, -4, -5, -7, -8, and -9 complex). We subjected the native LAP-BBS4 eluate to velocity sedimentation analysis (Figure 1C). BBIP10 clearly cosedimented with BBS4 at 14S, suggesting that BBIP10 strongly associates with the core BBSome
4. BBS4 (BBSome complex member BBS4) is a component of BBsome complex (complex).
  Evidence (PMID 19081074; Homo sapiens, retinal pigment epithelium cell): We recently showed that seven highly conserved BBS proteins form a stable complex, the BBSome, that functions in membrane trafficking to and inside the primary cilium. As a first step in characterizing this protein, we investigated the biochemical properties of its binding to the core BBSome (previously defined as the BBS1, -2, -4, -5, -7, -8, and -9 complex). We subjected the native LAP-BBS4 eluate to velocity sedimentation analysis (Figure 1C). BBIP10 clearly cosedimented with BBS4 at 14S, suggesting that BBIP10 strongly associates with the core BBSome
5. BBS5 (BBSome complex member BBS5) is a component of BBsome complex (complex).
  Evidence (PMID 19081074; Homo sapiens, retinal pigment epithelium cell): We recently showed that seven highly conserved BBS proteins form a stable complex, the BBSome, that functions in membrane trafficking to and inside the primary cilium. As a first step in characterizing this protein, we investigated the biochemical properties of its binding to the core BBSome (previously defined as the BBS1, -2, -4, -5, -7, -8, and -9 complex). We subjected the native LAP-BBS4 eluate to velocity sedimentation analysis (Figure 1C). BBIP10 clearly cosedimented with BBS4 at 14S, suggesting that BBIP10 strongly associates with the core BBSome
6. BBS7 (BBSome complex member BBS7) is a component of BBsome complex (complex).
  Evidence (PMID 19081074; Homo sapiens, retinal pigment epithelium cell): We recently showed that seven highly conserved BBS proteins form a stable complex, the BBSome, that functions in membrane trafficking to and inside the primary cilium. As a first step in characterizing this protein, we investigated the biochemical properties of its binding to the core BBSome (previously defined as the BBS1, -2, -4, -5, -7, -8, and -9 complex). We subjected the native LAP-BBS4 eluate to velocity sedimentation analysis (Figure 1C). BBIP10 clearly cosedimented with BBS4 at 14S, suggesting that BBIP10 strongly associates with the core BBSome
7. BBS9 (Protein PTHB1) is a component of BBsome complex (complex).
  Evidence (PMID 19081074; Homo sapiens, retinal pigment epithelium cell): We recently showed that seven highly conserved BBS proteins form a stable complex, the BBSome, that functions in membrane trafficking to and inside the primary cilium. As a first step in characterizing this protein, we investigated the biochemical properties of its binding to the core BBSome (previously defined as the BBS1, -2, -4, -5, -7, -8, and -9 complex). We subjected the native LAP-BBS4 eluate to velocity sedimentation analysis (Figure 1C). BBIP10 clearly cosedimented with BBS4 at 14S, suggesting that BBIP10 strongly associates with the core BBSome
8. TTC8 (Tetratricopeptide repeat protein 8) is a component of BBsome complex (complex).
  Evidence (PMID 19081074; Homo sapiens, retinal pigment epithelium cell): We recently showed that seven highly conserved BBS proteins form a stable complex, the BBSome, that functions in membrane trafficking to and inside the primary cilium. As a first step in characterizing this protein, we investigated the biochemical properties of its binding to the core BBSome (previously defined as the BBS1, -2, -4, -5, -7, -8, and -9 complex). We subjected the native LAP-BBS4 eluate to velocity sedimentation analysis (Figure 1C). BBIP10 clearly cosedimented with BBS4 at 14S, suggesting that BBIP10 strongly associates with the core BBSome